E3 ubiquitin ligase: Fbrs (fibrosin)
Species: Mus musculus
Database: UbiBrowser, known E3 ligase substrates
Description: E3 family: Other

Substrates (1):
- Itgb1 (integrin beta 1 (fibronectin receptor beta)): PMID 15723043
